MetaCyc pathway: isopenicillin N biosynthesis

2 reactions in ModelSEED biochemistry, ordered through shared intermediates.

1. rxn03326 | L-2-aminohexanedioate:L-cysteine:L-valine ligase (AMP-forming, valine-inverting) | H2O + 3 ATP + L-Cysteine + L-Valine + L-2-Aminoadipate => 3 PPi + 3 AMP + 3 H+ + ACV | EC 6.3.2.26
2. rxn03327 | R04872 | O2 + ACV => 2 H2O + Isopenicillin N | EC 1.21.3.1

Classes: Antibiotic Biosynthesis; Secondary Metabolite Biosynthesis

Contained in: superpathway of penicillin, cephalosporin and cephamycin biosynthesis